BioModels MODEL2207210001: Trares2022 - Canonical NF-kB pathway, Petri net

Organism: Homo sapiens
Publication: PMID 34688841

Publication: The canonical and non-canonical NF-κB pathways and their crosstalk: A comparative study based on Petri nets. | Trares K, Ackermann J, Koch I | Bio Systems , 1/ 2022 , Volume 211 , pages: 104564 , PubMed ID: 34688841 | Network Aging Research, Heidelberg University, Bergheimer Straße 20, 69115, Heidelberg, Germany; Division of Clinical Epidemiology and Aging Research, German Cancer Research Center, Im Neuenheimer Feld 581, 69120, Heidelberg, Germany. Johann Wolfgang Goethe-University Frankfurt am Main, Faculty of Computer Science and Mathematics, Institute of Computer Science, Dept. of Molecular Bioinformatics, Robert-Mayer-Straße 11-15, 60325, Frankfurt am Main, Germany. | NF-κB is a protein complex that occurs in almost all animal cell types. It regulates the cellular immune responses to stimuli in the nucleus. Dysregulation of NF-κB can cause severe diseases like chronic inflammation, autoimmune diseases or cancer. We modeled the two major pathways leading from the external cellular stimulation of the CD40 receptor to the nuclear translocation of NF-κB dimers, the canonical and non-canonical pathway. Based on literature data, we developed two Petri net models describing these pathways. In a third Petri net, we combined the two models, introducing crosstalk specific in CD40L-stimulated B cells. In terms of structural properties, we checked the Petri nets for their consistency and correctness. To explore differences and similarities, we compared structural properties and the simulation behavior of the models. The non-canonical NF-κB pathway exhibited a more diverse regulation than the canonical pathway. Applying in silico knockout analyses, we were able to quantify the relevance of individual biochemical processes. We predicted interrelationships, e.g., between the synthesis of the protein NF-κB-inducing kinase and the processing of the precursor protein p100. The activation of the transcription factors, p50-RelA and p52-RelB, was affected by most of the knockouts. The results of the in silico knockout were in accordance with experimental studies. The Petri net models provide a basis for further analyses and could be extended to include gene expression, additional pathways, molecular processes, and kinetic data.


Species
- p50_RelA_n: symbol P0; initial 0; UniProt P19838 NFKB1; UniProt Q04206 RELA
- IkB_phos_ub_p50_RelA: symbol P1; initial 0; UniProt P19838 NFKB1; UniProt P25963 NFKBIA; UniProt Q04206 RELA
- CD40: symbol P2; initial 0; Ensembl ENSG00000101017
- CD40L: symbol P3; initial 0; UniProt P29965 CD40LG
- CD40_CD40L: symbol P4; initial 0; hgnc HGNC:11919; hgnc HGNC:11935; Ensembl ENSG00000101017; Ensembl ENSG00000102245; UniProt P29965 CD40LG
- TRAF6: symbol P5; initial 0; UniProt Q9Y4K3 TRAF6
- CD40_CD40L_TRAF6: symbol P6; initial 0; Ensembl ENSG00000101017; Ensembl ENSG00000102245; Ensembl ENSG00000175104
- TAK1: symbol P7; initial 0; UniProt O43318 MAP3K7
- TAK1_activated: symbol P8; initial 0; UniProt O43318 MAP3K7
- IKKalpha: symbol P9; initial 0; UniProt O15111 CHUK
- NEMO: symbol P10; initial 0; UniProt Q9Y6K9 IKBKG
- IKKbeta: symbol P11; initial 0; UniProt O14920 IKBKB
- IKK_complex: symbol P12; initial 0; UniProt O15111 CHUK; UniProt O14920 IKBKB; UniProt Q9Y6K9 IKBKG
- IKK_complex_activated: symbol P13; initial 0; UniProt O15111 CHUK; UniProt O14920 IKBKB; UniProt Q9Y6K9 IKBKG
- IkB_p50_RelA: symbol P14; initial 0; UniProt P19838 NFKB1
- IkB_phos_p50_RelA: symbol P15; initial 0; UniProt P19838 NFKB1; UniProt P25963 NFKBIA; UniProt Q04206 RELA
- IkB: symbol P16; initial 0; UniProt P25963 NFKBIA
- p50_RelA: symbol P17; initial 0; UniProt P19838 NFKB1; UniProt Q04206 RELA

Reactions
1. nuclear_translocation (transport): p50_RelA_n => (nothing)
   PMID 17072321, PMID 17119127
2. syn_CD40 (production): (nothing) => CD40
3. syn_CD40L (production): (nothing) => CD40L
4. proteasomal_deg (consumption): IkB_phos_ub_p50_RelA => p50_RelA_n
   PMID 17072321, PMID 17119127
5. stimulation (stimulation): CD40 + CD40L => CD40_CD40L
   PMID 17119127, PMID 15485626, PMID 22969770, PMID 24810049
6. TRAF6_recruitment (stimulation): CD40_CD40L + TRAF6 => CD40_CD40L_TRAF6
   PMID 17072321, PMID 22969770, PMID 24810049
7. syn_TRAF6 (production): (nothing) => TRAF6
8. TAK1_activation: CD40_CD40L_TRAF6 + TAK1 => TAK1_activated + TRAF6 + CD40L + CD40
   PMID 22969770
9. syn_TAK1 (production): (nothing) => TAK1
10. IKK_recruitment (stimulation): TAK1_activated + IKKalpha + NEMO + IKKbeta => IKK_complex + TAK1
   PMID 17072321
11. syn_IKKbeta (production): (nothing) => IKKbeta
12. syn_IKKalpha (production): (nothing) => IKKalpha
13. syn_NEMO (production): (nothing) => NEMO
14. phos_IKKbeta: IKK_complex => IKK_complex_activated
   PMID 15371334, PMID 10195894
15. phos_IkB: IKK_complex_activated + IkB_p50_RelA => IkB_phos_p50_RelA + NEMO + IKKbeta + IKKalpha
   PMID 28043969, PMID 17119127
16. form_IkB_p50_RelA (non-covalent binding): IkB + p50_RelA => IkB_p50_RelA
   PMID 17072321
17. ub_IkB_phos: IkB_phos_p50_RelA => IkB_phos_ub_p50_RelA
   PMID 17072321
18. syn_IkB (production): (nothing) => IkB
19. syn_p50_RelA (production): (nothing) => p50_RelA
20. deg_TRAF6 (consumption): TRAF6 => (nothing)
21. deg_TAK1 (consumption): TAK1 => (nothing)
22. deg_IKKalpha (consumption): IKKalpha => (nothing)
23. deg_IKKbeta (consumption): IKKbeta => (nothing)
24. deg_NEMO (consumption): NEMO => (nothing)
25. deg_CD40 (consumption): CD40 => (nothing)
26. deg_CD40L (consumption): CD40L => (nothing)